Possible Homo sapiens genes, matched automatically to the figure's text: PAH, RAN

Caption: Other MECs for the synthesis of NcAAs. (A) Production of L-tert-Leu using Lipozyme and Alcalase, followed by chemical hydrolysis. Treatment of racemic 2-phenyl-4-tert-butyloxazolin-5(4H)-one in toluene containing n-butanol with lypozyme and a catalytic amount of trimethylamine, resulted in ((S)-N-benzoyl-tert-leucine butyl ester (yield 94%). Two additional hydrolysis steps using Alcalase® and 6N HCl, yielded enantiopure L-tert-leucine (). (B) Proposed lipase/protease system for the hydrolysis of production of different enantio-enriched N-benzoyl-L-α-AAs (). (C) Production of L-DOPA by a hybrid pathway using toluene dioxygenase (TolD), toluene-cis-glycerol de-hydrogenase (TolDiDe) and Tyrosine phenol lyase (TPL) (; ). (D) Production of different L-Tyr derivatives using P450-BM3 with a NADPH regeneration system and engineered TPL (; ). (E) Transformation of L-lactate and o-phenols into enantiopure L-Tyr derivatives. L2HAO: L-2-hydroxy acid oxidase (e.g., AVLOX from Aerococcus viridans); TPL: WT or engineered tyrosine phenol lyase from Symbiobacterium toebii (). (F) Theoretical approach for the deracemization of AA ester racemates using an “amino acid ester racemase” (AAER, an ACLR homolog) and an enantioselective esterase (). (G) 5-Hydroxy-tryptophan synthesis through a L-phenylalanine 4-hydroxylase coupled to cofactor regeneration. PAH, L-phenylalanine 4-hydroxylase; PCD, pterin-4α-carbinolamine dehydratase; DPR, dihydropteridine reductase; GDH, glucose dehydrogenase TetraH, tetrahydropterin; 4 α C, 4α-carbinolamine; DhP, dihydropteridine ().)
Paper: Overview on Multienzymatic Cascades for the Production of Non-canonical α-Amino Acids. Sergio Martínez-Rodríguez, et al. Front Bioeng Biotechnol. 2020;8:887. PMC7431475, F12
Pathway figure: Other MECs for the synthesis of NcAAs
